pyriproxyfen
Xenopus laevis, Comparative Toxicogenomics Database, MeSH C055613

Interactions in context:
- pyriproxyfen metabolite inhibits the reaction [Triiodothyronine results in increased expression of MSI1.S mRNA] (PMID 34289950)
- pyriproxyfen metabolite inhibits the reaction [Triiodothyronine results in increased expression of MSI1.S protein] (PMID 34289950)

Effects on cell and tissue processes:
- pyriproxyfen metabolite results in decreased brain development, in Brain (PMID 34289950)
- pyriproxyfen metabolite results in decreased head development, in Head (PMID 34289950)
- pyriproxyfen metabolite results in decreased locomotion involved in locomotory behavior (PMID 34289950)
